7-deoxycylindrospermopsin hydroxylase
EC 1.14.11.70
Class: Oxidoreductases > Acting on paired donors, with incorporation or reduction of molecular oxygen > With 2-oxoglutarate as one donor, and incorporation of one atom of oxygen into each donor
Systematic name: 7-deoxycylindrospermopsin,2-oxoglutarate:oxygen oxidoreductase (7-hydroxylating)
Also called: cyrI (gene name)

[Reaction]
  (1) 7-deoxycylindrospermopsin + 2-oxoglutarate + O2 = cylindrospermopsin + succinate + CO2
  (2) 7-deoxycylindrospermopsin + 2-oxoglutarate + O2 = 7-epi-cylindrospermopsin + succinate + CO2

[Reactions in KEGG]
  7-Deoxycylindrospermopsin + 2-Oxoglutarate + Oxygen <=> Cylindrospermopsin + Succinate + CO2 (R12509)
  7-Deoxycylindrospermopsin + 2-Oxoglutarate + Oxygen <=> 7-epi-Cylindrospermopsin + Succinate + CO2 (R12510)

[Substrates]
  7-deoxycylindrospermopsin; 2-oxoglutarate; O2

[Products]
  cylindrospermopsin; succinate; CO2; 7-epi-cylindrospermopsin

[Comment]
  Requires iron(II). The enzyme, found in some cyanobacterial species, catalyses the last step in the biosynthesis of the toxins cylindrospermopsin and 7-epi-cylindrospermopsin. The ratio of the two products differs among different strains.

[Orthologs]
  7-deoxycylindrospermopsin hydroxylase (cyrI, K24001)

[History]
  EC 1.14.11.70 created 2019

[References]
  Mazmouz R et al. The last step of the biosynthesis of the cyanotoxins cylindrospermopsin and 7-epi-cylindrospermopsin is catalysed by CyrI, a 2-Oxoglutarate-dependent iron oxygenase. Chembiochem 12:858-62 (2011) PMID:21404419
  Mazmouz R et al. Characterization of CyrI, the hydroxylase involved in the last step of cylindrospermopsin biosynthesis: Binding studies, site-directed mutagenesis and stereoselectivity. Arch Biochem Biophys 647:1-9 (2018) PMID:29653078
